Organism: Leadbetterella byssophila (strain DSM 17132 / JCM 16389 / KACC 11308 / NBRC 106382 / 4M15)

Member: Epoxyqueuosine reductase, gene queG (Lbys_1262), UniProt E4RUV9, EC 1.17.99.6
  epoxyqueuosine(34) in tRNA + AH2 = queuosine(34) in tRNA + A + H2O [RHEA:32159]
  Cofactors: cob(II)alamin, [4Fe-4S] cluster
  Location: Cytoplasm
  Evidence for the pathway: by sequence model

Pathway: tRNA-queuosine biosynthesis (trna modification) in Leadbetterella byssophila (strain DSM 17132 / JCM 16389 / KACC 11308 / NBRC 106382 / 4M15).
